A glycan

Properties
  Mass: 2904.9
  Composition: (Gal)1 (GalNAc)2 (Glc)3 (GlcNAc)1 (Kdo)1 (Lgro-manHep)4 (P)8

Name of this glycan: (Gal)1 (GalNAc)2 (Glc)3 (GlcNAc)1 (Kdo)1 (Lgro-manHep)4 (P)8
KEGG glycan G11853
